One subsystem of RECON1, a genome-scale metabolic model of Homo sapiens: 21 reactions and 27 genes.

1. Alpha-amylase, extracellular (strch1 -> strch2)
   8 H2O + Starch, structure 1 (1,6-{7[1,4-Glc], 4[1,4-Glc]}) => 8 D-Glucose + Starch, structure 2 (1,6-{2[1,4-Glc], [1,4-Glc]})  (extracellular space)
   Genes: AMY2A or AMY2B or (SLC7A9 and SLC3A1) or AMY1C or AMY1B or SLC3A2 or AMY1A or AMY1A
   MetaNetX MNXR95832

2. Oligo-1,6-glucosidase (strch2 ->strch3), extracellular
   H2O + Starch, structure 2 (1,6-{2[1,4-Glc], [1,4-Glc]}) => D-Glucose + Maltose  (extracellular space)
   Genes: SI
   MetaNetX MNXR102084

3. Alpha-glucosidase, extracellular, EC 3.2.1.20
   H2O + Maltose => 2 D-Glucose  (extracellular space)
   Genes: MGAM
   KEGG R00028; MetaNetX MNXR101350

4. Alpha-amylase, extracellular (glygn2 -> glygn4)
   Glycogen, structure 2 (glycogenin-1,6-{7[1,4-Glc], 4[1,4-Glc]}) + 8 H2O => 8 D-Glucose + Glycogen, structure 4 (glycogenin-1,6-{2[1,4-Glc], [1,4-Glc]})  (extracellular space)
   Genes: AMY1A or SLC3A2 or AMY1A or AMY1B or AMY1C or (SLC3A1 and SLC7A9) or AMY2B or AMY2A
   MetaNetX MNXR95833

5. Oligo-1,6-glucosidase (glygn4 -> glygn5), extracellular
   Glycogen, structure 4 (glycogenin-1,6-{2[1,4-Glc], [1,4-Glc]}) + H2O => D-Glucose + Glycogen, structure 5 (glycogenin-2[1,4-Glc])  (extracellular space)
   Genes: SI
   MetaNetX MNXR102083

6. Glucoamylase, extracellular (glygn5 -> malt)
   Glycogen, structure 5 (glycogenin-2[1,4-Glc]) + H2O => Tyr-194 of apo-glycogenin protein (primer for glycogen synthesis) + Maltose  (extracellular space)
   Genes: MGAM
   MetaNetX MNXR100033

7. Maltodextrin glucosidase (maltotriose), EC 3.2.1.20
   H2O + Maltotriose => D-Glucose + Maltose  (cytosol)
   Genes: GANC
   MetaNetX MNXR101619

8. Alpha glucosidase, EC 3.2.1.20
   H2O + Maltose => 2 D-Glucose  (cytosol)
   Genes: GANC
   KEGG R00028; MetaNetX MNXR101350

9. Maltodextrin glucosidase (maltotriose), extracellular, EC 3.2.1.20
   H2O + Maltotriose => D-Glucose + Maltose  (extracellular space)
   Genes: MGAM
   MetaNetX MNXR101619

10. Maltodextrin glucosidase (maltotriose), lysosome, EC 3.2.1.20
   H2O + Maltotriose => D-Glucose + Maltose  (lysosome)
   Genes: GAA
   MetaNetX MNXR101619

11. Alpha-glucosidase, lysosomal, EC 3.2.1.20
   H2O + Maltose => 2 D-Glucose  (lysosome)
   Genes: GAA
   KEGG R00028; MetaNetX MNXR101350

12. UDPglucose 6-dehydrogenase, EC 1.1.1.22
   H2O + 2 NAD+ + UDPglucose => 3 H+ + 2 NADH + UDP-D-glucuronate  (cytosol)
   Genes: UGDH
   Rhea 23598, 23599; KEGG R00286; MetaNetX MNXR141783

13. UDP-glucose glucophosphohydrolase, EC 3.6.1.8, 3.6.1.45, 3.6.1.9
   H2O + UDPglucose => D-Glucose 1-phosphate + 2 H+ + UMP  (cytosol)
   Genes: ENPP1 or ENPP2 or ENPP3
   Rhea 29558, 29557; KEGG R00287; MetaNetX MNXR143430

14. Alpha,alpha-trehalase, EC 3.2.1.28
   H2O + Trehalose => 2 D-Glucose  (cytosol)
   Genes: PGGHG
   Rhea 20868, 20869; KEGG R00010, R06103; MetaNetX MNXR95163

15. Alpha,alpha-trehalase, EC 3.2.1.28
   H2O + Trehalose => 2 D-Glucose  (extracellular space)
   Genes: TREH
   Rhea 20868, 20869; KEGG R00010, R06103; MetaNetX MNXR95163

16. 1,4-alpha-glucan branching enzyme (glygn1 -> glygn2)
   Glycogen, structure 1 (glycogenin-11[1,4-Glc]) => Glycogen, structure 2 (glycogenin-1,6-{7[1,4-Glc], 4[1,4-Glc]})  (cytosol)
   Genes: GBE1
   MetaNetX MNXR100154

17. Glycogen phosphorylase (glygn2 -> dxtrn)
   Glycogen, structure 2 (glycogenin-1,6-{7[1,4-Glc], 4[1,4-Glc]}) + 3 Phosphate => Phosphorylase-limit dextrin (glycogenin-1,6{4[1,4-Glc], 4[1,4-Glc]}) + 3 D-Glucose 1-phosphate  (cytosol)
   Genes: PYGM or PYGL or PYGB
   MetaNetX MNXR100265

18. Glycogen debranching enzyme
   Phosphorylase-limit dextrin (glycogenin-1,6{4[1,4-Glc], 4[1,4-Glc]}) + H2O => D-Glucose + Glycogen, structure 3 (glycogenin-7[1,4-Glc])  (cytosol)
   Genes: AGL or AGL or AGL or AGL or AGL or AGL
   MetaNetX MNXR100242

19. Glycogen phosphorylase (amyls -> glc-D)
   Glycogen, structure 3 (glycogenin-7[1,4-Glc]) + 7 H2O => Tyr-194 of apo-glycogenin protein (primer for glycogen synthesis) + 7 D-Glucose  (cytosol)
   Genes: PYGB or PYGM or PYGL
   MetaNetX MNXR100266

20. Glycogenin self-glucosylation
   Tyr-194 of apo-glycogenin protein (primer for glycogen synthesis) + 8 UDPglucose => Primed glycogenin (glycogenin-8[1,4-Glc]) + 8 H+ + 8 UDP  (cytosol)
   Genes: (GYG1 and GYS2) or (GYS1 and GYG2) or (GYG2 and GYS2) or (GYG1 and GYS1)
   MetaNetX MNXR143126

21. Glycogen synthase (ggn -> glygn1)
   Primed glycogenin (glycogenin-8[1,4-Glc]) + 3 UDPglucose => Glycogen, structure 1 (glycogenin-11[1,4-Glc]) + 3 H+ + 3 UDP  (cytosol)
   Genes: (GYG2 and GYS1) or (GYG1 and GYS1) or (GYG2 and GYS2) or (GYS2 and GYG1)
   MetaNetX MNXR143142

Subsystem: Starch and Sucrose Metabolism